ModelSEED biochemistry: compounds

pederone (cpd45986): formula C25H43NO9, charge 0, mass 501.616; SMILES C=C1C[C@](OC)([C@H](O)C(=O)N[C@@H](OC)[C@@H]2CC(=O)C(C)(C)[C@@H](C[C@@H](COC)OC)O2)O[C@H](C)[C@@H]1C; InChIKey XWFDVJNZERXRSB-KHWGNZPASA-N; MetaCyc CPD-22183
8-(2-hexylcyclopropyl)octanoate (cpd45987): formula C17H31O2, charge -1, mass 267.431; SMILES CCCCCCC1CC1CCCCCCCC(=O)[O-]; InChIKey MUZYOAHCGSIXJH-UHFFFAOYSA-M; MetaCyc CPD-22674
an acp domain within a type I fatty acid synthase (cpd45988): synonyms [acp domain within a type I fatty acid synthase]; MetaCyc TYPE-I-FAS-ACP-GROUP
a formyl group (cpd45990): synonyms formyl; MetaCyc FORMYL-GROUP
Escherichia coli serotype O:50 O antigen repeat unit (cpd45994): formula C26H45NO18, charge 0, mass 659.637; SMILES CC(=O)N[C@@H]1[C@@H](O)[C@H](O[C@H]2O[C@@H](C)[C@H](O)[C@@H](O[C@@H]3O[C@@H](C)[C@H](O)[C@@H](O)[C@H]3O[C@@H]3O[C@@H](C)[C@H](O)[C@@H](O)[C@H]3O)[C@H]2O)[C@@H](CO)O[C@H]1O; InChIKey PNXDKHVNTNKIJK-ZNLYRPGDSA-N; synonyms alpha-L-Rha-(1->2)-alpha-L-Rha-(1->3)-beta-L-Rha-(1->4)-beta-D-GlcNAc; alpha-L-rhamnosyl-(1->2)-alpha-L-rhamnosyl-(1->3)-beta-L-rhamnopyranosyl-(1->4)-N-acetyl-beta-D-glucosamine; MetaCyc CPD-24293
Escherichia coli serotype O:7 O antigen repeat unit (cpd45995): formula C34H58N2O24, charge 0, mass 878.831; SMILES CC(=O)N[C@@H]1[C@@H](O[C@@H]2O[C@H](CO)[C@H](O[C@H]3O[C@H](CO)[C@@H](O)[C@H](O[C@@H]4O[C@@H](C)[C@H](O)[C@@H](O)[C@H]4O)[C@@H]3O[C@@H]3O[C@H](C)[C@@H](NC(C)=O)[C@H](O)[C@H]3O)[C@H](O)[C@H]2O)[C@H](O)[C@@H](CO)O[C@@H]1O; InChIKey ORIQVAUBDQEKSO-LICYXDTFSA-N; synonyms N-acetyl-beta-D-viosaminyl-(1->2)-[alpha-L-rhamnopyranosyl-(1->3)]-alpha-D-mannopyranosyl-(1->4)-beta-D-galactopyranosyl-(1->3)-N-acetyl-alpha-D-glucosamine; beta-D-Qui4NAc-(1->2)-[alpha-L-Rha-(1->3)]-alpha-D-Man-(1->4)-beta-D-Gal-(1->3)-alpha-D-GlcNAc; MetaCyc CPD-24082
Salmonella enterica serotype O:48 O antigen repeat unit (cpd45996): formula C31H50N4O19, charge 0, mass 782.751; SMILES CC(=[NH2+])N[C@@H]1[C@H](O[C@H]2[C@H](O)[C@@H](CO)O[C@@H](O)[C@@H]2NC(C)=O)O[C@@H](C)[C@@H](O)[C@H]1O[C@@]1(C(=O)[O-])C[C@H](O)[C@@H](NC(C)=O)[C@H]([C@H](OC(C)=O)[C@H](O)COC(C)=O)O1; InChIKey CDPCYIVGBISHSX-HPUOLXQNSA-N; synonyms Salmonella enterica group Y O antigen repeat unit; N,7,9-triacetyl-alpha-neuraminosyl-(2->3)-2,6-dideoxy-2-acetamidino-alpha-L-galactosyl-(1->3)-N-acetyl-beta-D-glucosamine; alpha-Neu5,7,9Ac-(2->3)-alpha-L-FucNAm-(1->3)-beta-D-GlcNAc; MetaCyc CPD-23948
Salmonella enterica serotype O:16 O antigen repeat unit (cpd45997): formula C42H70N2O30, charge 0, mass 1083.01; SMILES CC(=O)N[C@@H]1[C@@H](O[C@@H]2O[C@@H](C)[C@@H](O)[C@@H](O[C@H]3O[C@H](CO[C@H]4O[C@H](CO)[C@H](O)[C@H](O[C@@H]5O[C@@H](C)[C@@H](O)[C@@H](O)[C@@H]5O)[C@H]4NC(C)=O)[C@@H](O)[C@H](OC(C)=O)[C@@H]3O)[C@@H]2O)[C@@H](O[C@@H]2O[C@H](CO)[C@@H](O)[C@H](O)[C@H]2O)[C@@H](CO)O[C@H]1O; InChIKey CNPRDONARPBIKA-DHEKXJRNSA-N; synonyms alpha-L-Fuc-(1->3)-[beta-D-Glc-(1->4)]-alpha-D-GalNAc-(1->6)-alpha-D-Man-(1->3)-alpha-L-Fuc-(1->3)-beta-D-GalNAc; alpha-L-fucopyranose-(1->3)-N-acetyl-alpha-D-galactosaminyl-(1->6)-alpha-D-mannpyranose-(1->3)-[beta-D-glucopyranosyl-(1->4)]-N-acetyl-beta-D-galactosamine; MetaCyc CPD-23885
Escherichia coli serotype O:104 O antigen repeat unit (cpd45998): formula C31H51N2O24, charge -1, mass 835.743; SMILES CC(=O)N[C@@H]1[C@@H](O[C@@H]2O[C@H](CO)[C@H](O)[C@H](O[C@]3(C(=O)[O-])C[C@H](O[C@H]4O[C@H](CO)[C@H](O)[C@H](O)[C@H]4O)[C@@H](NC(C)=O)[C@H]([C@H](O)[C@H](O)CO)O3)[C@H]2O)[C@@H](O)[C@@H](CO)O[C@@H]1O; InChIKey ZQRNTTSXGHANPI-IRJBCWFVSA-M; synonyms alpha-D-Gal-(1->4)-alpha-Neu5Ac7Ac9Ac-(2->3)-beta-D-Gal-(1->3)-alpha-D-GalNAc; alpha-D-galactopyranosyl-(1->4)-alpha-N,7,9-triacetyl-neuraminosyl-((2->3)-beta-D-galactopyranosyl--(1->3)-N-acetyl-alpha-D-galactopyranose; MetaCyc CPD-23827
Salmonella enterica serotype O:6,7 O antigen repeat unit (group C1, Thompson) (cpd45999): formula C32H55NO26, charge 0, mass 869.778; SMILES CC(=O)N[C@@H]1[C@@H](O[C@@H]2O[C@H](CO)[C@@H](O)[C@H](O)[C@@H]2O[C@H]2O[C@H](CO)[C@@H](O)[C@H](O)[C@@H]2O[C@H]2O[C@H](CO)[C@@H](O)[C@H](O)[C@@H]2O[C@@H]2O[C@H](CO)[C@@H](O)[C@H](O)[C@@H]2O)[C@H](O)[C@@H](CO)O[C@@H]1O; InChIKey OXSDQTBOGRNADM-KJXWASHZSA-N; synonyms Salmonella enterica group C1 O antigen repeat unit; beta-D-Man-(1->2)-alpha-D-Man-(1->2)-alpha-D-Man-(1->2)-beta-D-Man-(1->3)-GlcNAc; beta-D-mannosyl-(1->2)-alpha-D-mannosyl-(1->2)-alpha-D-mannosyl-(1->2)-beta-D-mannosyl-(1->3)-N-acetyl-alpha-D-glucosamine; MetaCyc CPD-23762
Escherichia coli serotype O:24 O antigen repeat unit (cpd46000): formula C31H51N2O24, charge -1, mass 835.743; SMILES CC(=O)N[C@@H]1[C@@H](O[C@@H]2O[C@H](CO)[C@@H](O)[C@H](O[C@]3(C(=O)[O-])C[C@H](O)[C@@H](NC(C)=O)[C@H]([C@H](O)[C@H](O)CO)O3)[C@H]2O[C@H]2O[C@H](CO)[C@@H](O)[C@H](O)[C@H]2O)[C@@H](O)[C@@H](CO)O[C@H]1O; InChIKey YKPOWGRXGQIXHG-ZQFMUSCRSA-M; synonyms alpha-Neu5Ac-(2->3)-[alpha-D-Glc-(1->2)]-beta-D-Glc-(1->3)-beta-D-GalNAc; alpha-Neu5Ac-[alpha-D-glucosyl-(1->2)]-(2->3)-beta-D-glucosyl-(1->3)-N-acetyl-beta-D-galactosaminyl-diphospho-ditrans,octacis-undecaprenol; MetaCyc CPD-24056
Salmonella enterica serotype O:66 O antigen repeat unit (cpd46001): formula C36H60N2O27, charge 0, mass 952.867; SMILES CC(=O)N[C@@H]1[C@@H](O[C@H]2O[C@H](CO)[C@H](O[C@H]3O[C@H](CO[C@H]4O[C@H](CO)[C@H](O)[C@H](O)[C@H]4O)[C@H](O)[C@H](O)[C@H]3O)[C@H](O[C@@H]3O[C@H](CO)[C@@H](O)[C@H](O)[C@H]3O)[C@H]2NC(C)=O)[C@@H](O)[C@@H](COC(C)=O)O[C@H]1O; InChIKey KDIQHUBMBFWLND-ZTICEOSSSA-N; synonyms alpha-D-Gal-(1->6)-alpha-D-Gal-(1->4)-[beta-D-Glc-(1->3)]-alpha-D-GalNAc-(1->3)-6-O-acetyl-beta-D-GalNAc; alpha-D-galactopyranosyl-(1->6)-alpha-D-galactopyranosyl-(1->4)-[beta-D-glucopyranosyl-(1->3)]-N-acetyl-alpha-D-galactosaminyl-(1->3)-6,N-diacetyl-beta-D-galactosamine; MetaCyc CPD-23943
Salmonella enterica serotype O:65 O antigen repeat unit (cpd46002): formula C28H48N2O21, charge 0, mass 748.688; SMILES CC(=O)N[C@@H]1[C@@H](O)[C@H](O[C@@H]2O[C@H](CO)[C@@H](O)[C@H](O[C@H]3O[C@H](CO)[C@@H](O[C@@H]4O[C@H](CO)[C@@H](O)[C@H](O)[C@@H]4O)[C@H](O)[C@@H]3O)[C@H]2NC(C)=O)[C@@H](CO)O[C@H]1O; InChIKey JMHHKOUKARPASK-IHPLSAAGSA-N; synonyms Escherichia coli serotype O:78 O antigen repeat unit; beta-D-Man-(1->4)-alpha-D-Man-(1->3)-beta-D-GlcNAc-(1->4)-beta-D-GlcNAc; beta-D-mannopyranosyl-(1->4)-alpha-D-mannopyranosyl-(1->3)-N-acetyl-beta-D-glucosaminyl-(1->4)-N-acetyl-beta-D-glucosamine; MetaCyc CPD-23875
Escherichia coli serotype O:145 O antigen repeat unit (cpd46003): formula C27H46N4O17, charge 0, mass 698.677; SMILES CC(=[NH2+])N[C@@H]1[C@H](O[C@H]2[C@H](O)[C@@H](CO)O[C@@H](O)[C@@H]2NC(C)=O)O[C@@H](C)[C@@H](O)[C@H]1O[C@@]1(C(=O)[O-])C[C@H](O)[C@@H](NC(C)=O)[C@H]([C@H](O)[C@H](O)CO)O1; InChIKey KVYIEKAALAJJER-ZERJKXTGSA-N; synonyms N-acetyl-alpha-neuraminosyl-(2->3)-2,6-dideoxy-2-acetamidino-alpha-L-galactosyl-(1->3)-N-acetyl-beta-D-glucosamine; alpha-Neu5Ac-(2->3)-alpha-L-FucNAm-(1->3)-beta-D-GlcNAc; MetaCyc CPD-23816
Escherichia coli serotype O:1C O antigen repeat unit (cpd46004): formula C34H58N2O24, charge 0, mass 878.831; SMILES CC(=O)N[C@@H]1[C@H](O[C@H]2[C@H](O[C@H]3[C@H](O[C@H]4[C@@H](O)[C@@H](CO)O[C@H](O[C@H]5[C@H](O)[C@@H](CO)O[C@@H](O)[C@@H]5NC(C)=O)[C@@H]4O)O[C@@H](C)[C@H](O)[C@H]3O)O[C@@H](C)[C@H](O)[C@H]2O)O[C@H](CO)[C@@H](O)[C@@H]1O; InChIKey UAAUXOFLRVTKIH-PQRKTXJXSA-N; synonyms N-acetyl-beta-D-mannosaminyl-(1->2)-alpha-L-rhamnopyranosyl-(1->3)-alpha-L-rhamnopyranosyl-(1->2)-alpha-D-galactopyranosyl-(1->3)-N-acetyl-beta-D-glucosamine; beta-D-ManNAc-(1->2)-alpha-L-Rha-(1->3)-alpha-L-Rha-(1->2)-alpha-D-Gal-(1->3)-beta-D-GlcNAc; MetaCyc CPD-24175
Salmonella enterica serotype O:6,7 O antigen repeat unit (group C1, Livingstone) (cpd46005): formula C38H65NO31, charge 0, mass 1031.92; SMILES CC(=O)N[C@@H]1[C@@H](O[C@@H]2O[C@H](CO)[C@@H](O)[C@H](O)[C@@H]2O[C@H]2O[C@H](CO)[C@@H](O)[C@H](O[C@H]3O[C@H](CO)[C@@H](O)[C@H](O)[C@H]3O)[C@@H]2O[C@H]2O[C@H](CO)[C@@H](O)[C@H](O)[C@@H]2O[C@@H]2O[C@H](CO)[C@@H](O)[C@H](O)[C@@H]2O)[C@H](O)[C@@H](CO)O[C@H]1O; InChIKey MVVQLUQLDFUYRL-RGSCGGSYSA-N; synonyms beta-D-Man-(1->2)-alpha-D-Man-(1->2)-[alpha-D-Glc-(1->3)]-alpha-D-Man-(1->2)-beta-D-Man-(1->3)-beta-D-GlcNAc; beta-D-mannopyranosyl-(1->2)-alpha-D-mannopyranosyl-(1->2)-[alpha-D-glucopyranosyl-(1->3)]-alpha-D-mannopyranosyl-(1->2)-beta-D-mannopyranosyl-(1->3)-N-acetyl-beta-D-glucosamine; serotype O6,7; serotype O:6,7; MetaCyc CPD-24023
Escherichia coli serotype O:51/Salmonella enterica serotype O:57 O antigen repeat unit (cpd46006): formula C34H58N2O24, charge 0, mass 878.831; SMILES CC(=O)N[C@@H]1[C@@H](O[C@H]2O[C@H](CO)[C@@H](O[C@@H]3O[C@@H](C)[C@H](O)[C@@H](O)[C@H]3O[C@@H]3O[C@@H](C)[C@H](O)[C@@H](O)[C@H]3O[C@@H]3O[C@H](CO)[C@@H](O)[C@H](O)[C@H]3NC(C)=O)[C@H](O)[C@H]2O)[C@@H](O)[C@@H](CO)O[C@H]1O; InChIKey XBZXWWZHXYMSSM-GMYMSNOASA-N; synonyms N-acetyl-beta-D-glucosaminyl-(1->2)-alpha-L-rhamnopyranosyl-(1->2)-alpha-L-rhamnopyranosyl-(1->4)-alpha-D-glucopyranosyl-(1->3)-N-acetyl-beta-D-galactosamine; beta-D-GlcNAc-(1->2)-alpha-L-Rha-(1->2)-alpha-L-Rha-(1->4)-alpha-D-Glc-(1->3)-beta-D-GalNAc; MetaCyc CPD-23932
Salmonella enterica serotype O:60 O antigen repeat unit (cpd46007): formula C27H46N2O20, charge 0, mass 718.662; SMILES CC(=O)N[C@@H]1[C@@H](O[C@@H]2O[C@H](CO)[C@@H](O)[C@H](O[C@@H]3O[C@H](CO)[C@@H](O)[C@H](O[C@H]4O[C@H](C)[C@H](O)[C@H](NC=O)[C@H]4O)[C@@H]3O)[C@H]2O)[C@H](O)[C@@H](CO)O[C@H]1O; InChIKey MOHUIUCZNLPBMO-JWCWTDENSA-N; synonyms alpha-3-deoxy-3-formamido-alpha-D-fucopyranosyl-(1->3)-beta-D-mannopyranosyl-(1->3)-beta-D-glucopyranosyl-(1->3)-N-acetyl-beta-D-glucosamine; alpha-D-Fuc3NFo-(1->3)-beta-D-Man-(1->3)-beta-D-Glc-(1->3)-beta-D-GlcNAc; MetaCyc CPD-23860
Salmonella enterica serotype O:44 O antigen repeat unit (cpd46008): formula C34H58N2O26, charge 0, mass 910.83; SMILES CC(=O)N[C@@H]1[C@@H](O[C@H]2O[C@H](CO)[C@H](O[C@H]3O[C@H](CO[C@H]4O[C@H](CO)[C@@H](O)[C@H](O)[C@H]4O)[C@@H](O)[C@H](O)[C@H]3O)[C@H](O[C@@H]3O[C@H](CO)[C@@H](O)[C@H](O)[C@H]3NC(C)=O)[C@H]2O)[C@H](O)[C@@H](CO)O[C@H]1O; InChIKey XFDYRFSFXXXKLN-HVXWGQGXSA-N; synonyms Salmonella enterica group V O antigen repeat unit; alpha-D-Glc-(1->6)-alpha-D-Glc-(1->4)-[beta-D-GlcNAc-(1->3)]-alpha-D-GalNAc-(1->3)-beta-D-GlcNAc; alpha-D-glucopyranosyl-(1->6)-alpha-D-glucopyranosyl-(1->4)-[N-acetyl-beta-D-glucosaminyl-(1->3)]-alpha-D-galactopyranosyl-(1->3)-N-acetyl-beta-D-glucosamine; MetaCyc CPD-23801
Shigella boydii O6 O antigen repeat unit (cpd46009): formula C32H52NO27, charge -1, mass 882.753; SMILES CC(=O)N[C@@H]1[C@@H](O[C@H]2O[C@H](CO)[C@@H](O)[C@H](O)[C@@H]2O[C@H]2O[C@H](CO[C@H]3O[C@H](CO)[C@H](O[C@@H]4O[C@H](C(=O)[O-])[C@@H](O)[C@H](O)[C@H]4O)[C@H](O)[C@H]3O)[C@@H](O)[C@H](O)[C@@H]2O)[C@@H](O)[C@@H](CO)O[C@H]1O; InChIKey NMHZFOWDBHXPTC-QYOQZOGUSA-M; synonyms Shigella  serotype B6 O antigen repeat unit; Shigella boydii serotype 6 O antigen repeat unit; Shigella boydii type 6 O antigen repeat unit; beta-D-GlcA-(1->4)-alpha-D-Gal-(1->6)-alpha-D-Man-(1->2)-alpha-D-Man-(1->3)-beta-D-GalNAc; beta-D-glucuronosyl-(1->4)-alpha-D-galactopyranosyl-(1->6)-alpha-D-mannopyranosyl-(1->3)-alpha-D-mannopyranosyl-(1->3)-N-acetyl-beta-D-galactosamine; MetaCyc CPD-24152
Salmonella enterica serotype O:2 O antigen repeat unit (cpd46010): formula C24H42O18, charge 0, mass 618.585; SMILES C[C@H]1O[C@@H](O[C@@H]2[C@@H](O)[C@@H](O)O[C@H](CO)[C@@H]2O)[C@@H](O)[C@@H](O)[C@@H]1O[C@H]1O[C@H](CO)[C@@H](O)[C@H](O[C@H]2O[C@H](C)[C@@H](O)C[C@H]2O)[C@@H]1O; InChIKey KBKKKSLORYFXSB-AZQWPDBTSA-N; synonyms Salmonella enterica group A O antigen repeat unit; alpha-D-paratosyl-(1->3)-alpha-D-mannopyranosyl-(1->4)-alpha-L-rhamnopyranosyl-(1->3)-alpha-D-galactopyranose; MetaCyc CPD-24004